Core2 (cpd36802) in ModelSEED biochemistry

formula C25H41N3O17R3, charge 1; SMILES *[NH2+][C@H](C(*)=O)C(*)O[C@H]1O[C@H](CO[C@@H]2O[C@H](CO)[C@@H](O)[C@H](O)[C@H]2NC(C)=O)[C@H](O)[C@H](O[C@@H]2O[C@H](CO)[C@H](O)[C@H](O)[C@H]2O)[C@H]1NC(C)=O

Synonyms: O-3-{beta-D-galactosyl-1,3-(N-acetyl-beta-D-glucosaminyl-1,6)-N-acetyl-D-galactosaminyl}-L-seryl/threonyl-[protein]; beta-D-galactosyl-(1->3)-[N-acetyl-beta-D-glucosaminyl-(1->6)]-N-acetyl-D-galactosaminyl-R; beta-D-galactosyl-(1->3)-[N-acetyl-beta-D-glucosaminyl-(1->6)]-N-acetyl-alpha-D-galactosaminyl-[glycoprotein]; core 2

MetaCyc Core2

Formed in:
- UDP-N-acetylglucosamine + Core1 <=> UDP + H+ + Core2 (rxn40802, EC 2.4.1.102)
Consumed in:
- UDP-N-acetylglucosamine + Core2 <=> UDP + H+ + N-ACETYL-ETCETERA-GALACTOSAMINYL-R (rxn41203, EC 2.4.1.146)